Snap25-caveolin complex
Rattus norvegicus, CORUM

A short-lasting SNAP25-caveolin interaction may be involved in the early phase of synaptic potentiation.

Functions: synaptic transmission
Cell line: brain hippocampal homogenate
Purification: coimmunoprecipitation; fluorescence microscopy
Reference: PMID 10934248

Subunits (2):
- Snap25 (synaptosome associated protein 25): Synaptosomal-associated protein 25
- Cav1 (caveolin 1): Caveolin-1
